C2b-C4a:C2c+*-*+O4a:C2b-C2b
KEGG reaction class RC01329 (atom-type changes at the reaction centre, the different atoms and the matched atoms)

[Substrate-product pairs]
beta-Carotene / all-trans-10'-Apo-beta-carotenal
8'-apo-beta-Carotenol / 14'-apo-beta-Carotenal
all-trans-8'-Apo-beta-carotenal / 2,6-Dimethyldeca-2,4,6,8-tetraenedial
9-cis-beta-Carotene / 9-cis-10'-Apo-beta-carotenal
all-trans-10'-Apo-beta-carotenal / (2E,4E,6E)-4-Methylocta-2,4,6-trienedial

[Reactions]
8'-apo-beta-Carotenol + Oxygen <=> 14'-apo-beta-Carotenal + 7-Hydroxy-6-methylhepta-3,5-dienal (R08889)
9-cis-beta-Carotene + Oxygen <=> 9-cis-10'-Apo-beta-carotenal + beta-Ionone (R10557)
beta-Carotene + Oxygen <=> all-trans-10'-Apo-beta-carotenal + beta-Ionone (R10559)
all-trans-10'-Apo-beta-carotenal + Oxygen <=> 13-Apo-beta-carotenone + (2E,4E,6E)-4-Methylocta-2,4,6-trienedial (R10560)
all-trans-8'-Apo-beta-carotenal + Oxygen <=> 13-Apo-beta-carotenone + 2,6-Dimethyldeca-2,4,6,8-tetraenedial (R11052)

[Pathways]
Carotenoid biosynthesis (rn00906)
Biosynthesis of secondary metabolites (rn01110)

[Orthologs]
9-cis-beta-carotene 9',10'-cleaving dioxygenase [EC:1.13.11.68] (K17912)
